LY2109761
Type: synthetic organic

Targets:
- transforming growth factor beta receptor 1 [TGFBR1] (inhibitor, inhibition; pKi 7.4; human; PMID 18413796)
- transforming growth factor beta receptor 2 [TGFBR2] (inhibitor, inhibition; pKi 6.5; human; PMID 18413796)